Organism: Nitratidesulfovibrio vulgaris (strain ATCC 29579 / DSM 644 / CCUG 34227 / NCIMB 8303 / VKM B-1760 / Hildenborough) (Desulfovibrio vulgaris)

Sub-pathway: dimethylallyl diphosphate from (2E)-4-hydroxy-3-methylbutenyl diphosphate
Step 1 of 1: 4-hydroxy-3-methylbut-2-enyl diphosphate reductase, gene ispH (DVU_0055), UniProt Q72G08, EC 1.17.7.4
  isopentenyl diphosphate + 2 oxidized [2Fe-2S]-[ferredoxin] + H2O = (2E)-4-hydroxy-3-methylbut-2-enyl diphosphate + 2 reduced [2Fe-2S]-[ferredoxin] + 2 H(+) [RHEA:24488]
  dimethylallyl diphosphate + 2 oxidized [2Fe-2S]-[ferredoxin] + H2O = (2E)-4-hydroxy-3-methylbut-2-enyl diphosphate + 2 reduced [2Fe-2S]-[ferredoxin] + 2 H(+) [RHEA:24825]
  Cofactors: [4Fe-4S] cluster
  Evidence for the pathway: by sequence model

Pathway: dimethylallyl diphosphate biosynthesis (isoprenoid biosynthesis) in Nitratidesulfovibrio vulgaris (strain ATCC 29579 / DSM 644 / CCUG 34227 / NCIMB 8303 / VKM B-1760 / Hildenborough) (Desulfovibrio vulgaris).
